Reaction catalysed:
- (S)-canadine + 2 O2 + H(+) = berberine + 2 H2O2
Rhea reactions: (S)-canadine + 2 O2 + H(+) = berberine + 2 H2O2 (RHEA:13489)
Cofactors recorded on its proteins: FAD (2)

Swiss-Prot proteins (2 in 2 organisms):
- Argemone mexicana (Mexican prickly poppy): F1BVB7
- Berberis wilsoniae (Mrs Wilson's barberry): F1BVB6

This is EC 1.3.3.8, tetrahydroberberine oxidase.
Other names: THB oxidase
Class: Oxidoreductases (EC 1.-.-.-) > Acting on the CH-CH group of donors (EC 1.3.-.-) > With oxygen as acceptor (EC 1.3.3.-)
Comments:
- (R)-tetrahydroberberines are not oxidized.
- Formerly EC 1.5.3.8.
